Illustration of Wnt Signaling Pathway in Noncancerous Cells (Left) Compared to TNBC Cells (Center) and How Antibody Nanoconjugates Can Competitively Bind Upregulated FZD7 Receptors on TNBC Cells to Suppress Wnt Signaling Activity (Right)
Loading Density
Influences the Tumor Cell Targeting
and Signaling Inhibition Capabilities of Antibody Nanoconjugates. George C. Kramarenko, et al. ACS Omega. 2026 Jan 27;11(5). PMC12903012, F1

Possible Homo sapiens genes, matched automatically to the figure's text: APC, CTNNB1, LRP6, LRP5, FZD7, BCL9
